Drug group: Fosdenopterin
KEGG drug group DG03102

Members
* D11779  Fosdenopterin (USAN)
* D11780  Fosdenopterin hydrobromide (USAN)  <US>

Comment
* ATC code: A16AX19
